# Repaglinide (JAN/USP/INN)
KEGG drug D00594
Also called: Prandin (TN); Surepost (TN)

[Properties]
* Formula: C27H36N2O4
* Exact mass: 452.2675
* Mol weight: 452.58

[Efficacy]
* Antidiabetic, Hypoglycemic, Sulfonylurea receptor agonist

[Diseases]
* Type 2 diabetes mellitus

[Targets]
* ABCC8(SUR1)/KCNJ11(KIR6.2)

[Pathways of the targets]
* ABC transporters (hsa02010)
* Insulin secretion (hsa04911)
* Type II diabetes mellitus (hsa04930)

[Metabolism]
* Enzyme: CYP2C8; CYP3A4

[Interactions]
* Drug interaction

[Class]
* Antidiabetic agent
* DG01508  Sulfonylurea receptor agonist
* DG01735  Glinide
* DG02044  Hypoglycemic agent
* DG01735  Glinide
* Metabolizing enzyme substrate
* DG02918  CYP2C8 substrate
* DG01633  CYP3A/CYP3A4 substrate
* DG02913  CYP3A4 substrate

[Classification]
* Anatomical Therapeutic Chemical (ATC) classification > A ALIMENTARY TRACT AND METABOLISM > A10 DRUGS USED IN DIABETES > A10B BLOOD GLUCOSE LOWERING DRUGS, EXCL. INSULINS > A10BX Other blood glucose lowering drugs, excl. insulins > A10BX02 Repaglinide
* USP drug classification > Blood Glucose Regulators > Antidiabetic Agents > Glucose Control Agents, Other > Repaglinide
* Therapeutic category of drugs in Japan > 3  Agents affecting metabolism > 39  Other agents affecting metabolism > 396  Antidiabetic agents > 3969  Others
* Drug groups > Antidiabetic agent > DG01508  Sulfonylurea receptor agonist > DG01735  Glinide
* Drug groups > Antidiabetic agent > DG02044  Hypoglycemic agent > DG01735  Glinide
* Drug groups > Metabolizing enzyme substrate > DG02918  CYP2C8 substrate
* Drug groups > Metabolizing enzyme substrate > DG01633  CYP3A/CYP3A4 substrate > DG02913  CYP3A4 substrate
* Drug classes > Antidiabetic agent > DG01735  Glinide
* Drug classes > Antidiabetic agent > DG02044  Hypoglycemic agent
* Target-based classification of drugs > Transporters > ABC transporters > ABCC subfamily > ABCC8(SUR1)/KCNJ11(KIR6.2)
* New drug approvals in Europe [br08329.html] > European public assessment reports (EPAR) authorised medicine
* New drug approvals in Japan [br08318.html] > Drugs with new active ingredients
* New drug approvals in the USA, Europe and Japan [br08328.html] > Approval dates by FDA, EMA and PMDA
* Drug metabolizing enzymes and transporters [br08309.html] > Drug metabolizing enzymes

[Comment]
* Glinide derivative
* Same as: C07670
* Therapeutic category: 3969
* ATC code: A10BX02
* Product: D00594<JP/US>

[Cross-references]
* CAS: 135062-02-1
* PubChem: 7847660
* PDB-CCD: BJX[PDBj]
* LigandBox: D00594
* NIKKAJI: J555.407A
